SEED subsystem: CPO analysis

Tetrapyrroles and their derivatives play an essential role in all living organisms. They are involved in many metabolic processes, such as energy transfer, catalysis, and signal transduction. In eukaryotes, the synthesis of tetrapyrroles is restricted to heme, siroheme, chlorophyll and bilins. Prokaryotes additionally form most complicated tetrapyrroles, such as corrinoids, heme d1 and coenzyme F430. An abundant and ubiquitous representative of this group of compounds is heme, a cyclic tetrapyrrole that contains a centrally chelated Fe.